Adenosine
Ovis aries, Comparative Toxicogenomics Database, MeSH D000241

Effects on cell and tissue processes:
- Adenosine results in increased vasodilation, in Blood Vessels (PMID 9124456)
- Theophylline inhibits the reaction [Adenosine results in increased vasodilation], in Blood Vessels (PMID 9124456)
